Ligand: GW406381
Type: synthetic organic

Targets:
1. COX-1 [PTGS1] (inhibitor, inhibition; pIC50 4.1; human; PMID 15454242)
2. COX-2 [PTGS2] (inhibitor, inhibition, selective; pIC50 8.5; human; PMID 15454242)